Curated chemical-gene interactions, Comparative Toxicogenomics Database
Organism: Daphnia magna

The compound results in increased expression of mRNA:
- REV1 (PMID 22545559)

Effects on cell and tissue processes:
- the compound analog results in decreased cell population proliferation (PMID 24099093)
- the compound results in decreased cell population proliferation (PMID 24099093)
- the compound results in decreased cellular response to xenobiotic stimulus, in Body Regions (PMID 27376922)
- [the compound results in decreased cellular response to xenobiotic stimulus] which results in decreased export of calcein AM, in Body Regions (PMID 27376922)

Compound: Silver (MeSH D012834)
